MNXR173556: acyl-phosphate:D-glucose phosphotransferase

Reaction: alpha-D-glucose (MNXM1105027) + an acyl phosphate (MNXM1999) = alpha-D-glucose 6-phosphate (MNXM1105855) + Carboxylic acid (MNXM739620)
Not balanced or not checked.
Compounds:
- alpha-D-glucose (MNXM1105027; chebi:17925), C6H12O6, charge 0, SMILES OC[C@H]1O[C@H](O)[C@H](O)[C@@H](O)[C@@H]1O
- an acyl phosphate (MNXM1999; chebi:59918), CO5P*, charge -2, SMILES [*]C(=O)OP(=O)([O-])[O-]
- alpha-D-glucose 6-phosphate (MNXM1105855; chebi:58225), C6H11O9P, charge -2, SMILES O=P([O-])([O-])OC[C@H]1O[C@H](O)[C@H](O)[C@@H](O)[C@@H]1O
- Carboxylic acid (MNXM739620; seedM:cpd00049), CHO2*, charge 0, SMILES [*]C(=O)O[H]
EC numbers: 2.7.1.61 (acyl-phosphate--hexose phosphotransferase)

The same reaction in each source database:
- ModelSEED rxn15729 (acyl-phosphate:D-glucose phosphotransferase; R08404): Acyl phosphate + alpha-D-Glucose = Carboxylic acid + H+ + alpha-D-Glucose 6-phosphate
